Cholesterol, Dietary (part 2 of 2)
Mesocricetus auratus, Comparative Toxicogenomics Database, MeSH D002791

- geraniol inhibits the reaction [[[Coconut Oil co-treated with Cholesterol, Dietary co-treated with Cholic Acid] results in decreased fatty acid homeostasis] which results in increased abundance of Fatty Acids, Nonesterified], in Aorta (PMID 25218494)
- [[lard co-treated with Cholesterol, Dietary] affects fatty acid metabolic process] which results in increased secretion of Fatty Acids, Nonesterified, in Serum (PMID 23691094)
- nuciferine inhibits the reaction [[[lard co-treated with Cholesterol, Dietary] affects fatty acid metabolic process] which results in increased secretion of Fatty Acids, Nonesterified], in Serum (PMID 23691094)
- [lard co-treated with Cholesterol, Dietary] results in increased lipid droplet formation, in Liver (PMID 23691094)
- nuciferine inhibits the reaction [[lard co-treated with Cholesterol, Dietary] results in increased lipid droplet formation], in Liver (PMID 23691094)
- [Butter co-treated with Cholesterol, Dietary] affects lipid homeostasis, in Plasma (PMID 15735083)
- [[Butter co-treated with Cholesterol, Dietary] affects lipid homeostasis] which results in increased abundance of Cholesterol, HDL, in Plasma (PMID 15735083)
- [[Butter co-treated with Cholesterol, Dietary] affects lipid homeostasis] which results in increased abundance of Triglycerides, in Plasma (PMID 15735083)
- [Coconut Oil co-treated with Cholesterol, Dietary] affects lipid homeostasis, in Plasma (PMID 15735083)
- [[Coconut Oil co-treated with Cholesterol, Dietary] affects lipid homeostasis] which results in increased abundance of Cholesterol, in Plasma (PMID 15735083)
- [[Coconut Oil co-treated with Cholesterol, Dietary] affects lipid homeostasis] which results in increased abundance of Triglycerides, in Plasma (PMID 15735083)
- [Margarine co-treated with Cholesterol, Dietary] affects lipid homeostasis, in Plasma (PMID 15735083)
- [[Margarine co-treated with Cholesterol, Dietary] affects lipid homeostasis] which results in decreased abundance of Triglycerides, in Plasma (PMID 15735083)
- [[Margarine co-treated with Cholesterol, Dietary] affects lipid homeostasis] which results in increased abundance of Cholesterol, in Plasma (PMID 15735083)
- [Rapeseed Oil co-treated with Cholesterol, Dietary] affects lipid homeostasis, in Plasma (PMID 15735083)
- [[Rapeseed Oil co-treated with Cholesterol, Dietary] affects lipid homeostasis] which results in decreased abundance of Triglycerides, in Plasma (PMID 15735083)
- [[Rapeseed Oil co-treated with Cholesterol, Dietary] affects lipid homeostasis] which results in increased abundance of Cholesterol, HDL, in Plasma (PMID 15735083)
- [Soybean Oil co-treated with Cholesterol, Dietary] affects lipid homeostasis, in Plasma (PMID 15735083)
- [[Soybean Oil co-treated with Cholesterol, Dietary] affects lipid homeostasis] which results in decreased abundance of Triglycerides, in Plasma (PMID 15735083)
- [[Soybean Oil co-treated with Cholesterol, Dietary] affects lipid homeostasis] which results in increased abundance of Cholesterol, HDL, in Plasma (PMID 15735083)
- [Coconut Oil co-treated with Cholesterol, Dietary co-treated with Cholic Acid] results in increased lipid oxidation, in Liver (PMID 25381951, 26004525)
- [Coconut Oil co-treated with Cholesterol, Dietary co-treated with Cholic Acid] results in increased lipid oxidation, in Heart (PMID 25381951, 26004525)
- [Coconut Oil co-treated with Cholesterol, Dietary co-treated with Cholic Acid] results in increased lipid oxidation, in Aorta (PMID 25381951, 26004525)
- [[Coconut Oil co-treated with Cholesterol, Dietary co-treated with Cholic Acid] results in increased lipid oxidation] which results in increased abundance of Lipid Peroxides, in Liver (PMID 25381951)
- [[Coconut Oil co-treated with Cholesterol, Dietary co-treated with Cholic Acid] results in increased lipid oxidation] which results in increased abundance of Lipid Peroxides, in Heart (PMID 25381951)
- [[Coconut Oil co-treated with Cholesterol, Dietary co-treated with Cholic Acid] results in increased lipid oxidation] which results in increased abundance of Lipid Peroxides, in Aorta (PMID 25381951)
- [[Coconut Oil co-treated with Cholesterol, Dietary co-treated with Cholic Acid] results in increased lipid oxidation] which results in increased abundance of Thiobarbituric Acid Reactive Substances, in Liver (PMID 25381951, 26004525)
- [[Coconut Oil co-treated with Cholesterol, Dietary co-treated with Cholic Acid] results in increased lipid oxidation] which results in increased abundance of Thiobarbituric Acid Reactive Substances, in Heart (PMID 25381951, 26004525)
- [[Coconut Oil co-treated with Cholesterol, Dietary co-treated with Cholic Acid] results in increased lipid oxidation] which results in increased abundance of Thiobarbituric Acid Reactive Substances, in Aorta (PMID 25381951, 26004525)
- geraniol inhibits the reaction [[Coconut Oil co-treated with Cholesterol, Dietary co-treated with Cholic Acid] results in increased lipid oxidation], in Liver (PMID 25381951, 26004525)
- geraniol inhibits the reaction [[Coconut Oil co-treated with Cholesterol, Dietary co-treated with Cholic Acid] results in increased lipid oxidation], in Heart (PMID 25381951, 26004525)
- geraniol inhibits the reaction [[Coconut Oil co-treated with Cholesterol, Dietary co-treated with Cholic Acid] results in increased lipid oxidation], in Aorta (PMID 25381951, 26004525)
- geraniol inhibits the reaction [[[Coconut Oil co-treated with Cholesterol, Dietary co-treated with Cholic Acid] results in increased lipid oxidation] which results in increased abundance of Lipid Peroxides], in Liver (PMID 25381951)
- geraniol inhibits the reaction [[[Coconut Oil co-treated with Cholesterol, Dietary co-treated with Cholic Acid] results in increased lipid oxidation] which results in increased abundance of Lipid Peroxides], in Heart (PMID 25381951)
- geraniol inhibits the reaction [[[Coconut Oil co-treated with Cholesterol, Dietary co-treated with Cholic Acid] results in increased lipid oxidation] which results in increased abundance of Lipid Peroxides], in Aorta (PMID 25381951)
- geraniol inhibits the reaction [[[Coconut Oil co-treated with Cholesterol, Dietary co-treated with Cholic Acid] results in increased lipid oxidation] which results in increased abundance of Thiobarbituric Acid Reactive Substances], in Liver (PMID 25381951, 26004525)
- geraniol inhibits the reaction [[[Coconut Oil co-treated with Cholesterol, Dietary co-treated with Cholic Acid] results in increased lipid oxidation] which results in increased abundance of Thiobarbituric Acid Reactive Substances], in Heart (PMID 25381951, 26004525)
- geraniol inhibits the reaction [[[Coconut Oil co-treated with Cholesterol, Dietary co-treated with Cholic Acid] results in increased lipid oxidation] which results in increased abundance of Thiobarbituric Acid Reactive Substances], in Aorta (PMID 25381951, 26004525)
- [[lard co-treated with Cholesterol, Dietary] results in increased negative regulation of catalase activity] which results in decreased activity of CAT protein, in Serum (PMID 23691094)
- nuciferine inhibits the reaction [[[lard co-treated with Cholesterol, Dietary] results in increased negative regulation of catalase activity] which results in decreased activity of CAT protein], in Serum (PMID 23691094)
- [Coconut Oil co-treated with Cholesterol, Dietary co-treated with Cholic Acid] results in increased negative regulation of glutathione peroxidase activity, in Liver (PMID 25381951)
- [Coconut Oil co-treated with Cholesterol, Dietary co-treated with Cholic Acid] results in increased negative regulation of glutathione peroxidase activity, in Heart (PMID 25381951)
- [Coconut Oil co-treated with Cholesterol, Dietary co-treated with Cholic Acid] results in increased negative regulation of glutathione peroxidase activity, in Aorta (PMID 25381951)
- geraniol inhibits the reaction [[Coconut Oil co-treated with Cholesterol, Dietary co-treated with Cholic Acid] results in increased negative regulation of glutathione peroxidase activity], in Liver (PMID 25381951)
- geraniol inhibits the reaction [[Coconut Oil co-treated with Cholesterol, Dietary co-treated with Cholic Acid] results in increased negative regulation of glutathione peroxidase activity], in Heart (PMID 25381951)
- geraniol inhibits the reaction [[Coconut Oil co-treated with Cholesterol, Dietary co-treated with Cholic Acid] results in increased negative regulation of glutathione peroxidase activity], in Aorta (PMID 25381951)
- [Coconut Oil co-treated with Cholesterol, Dietary co-treated with Cholic Acid] results in increased negative regulation of nitric oxide biosynthetic process, in Plasma (PMID 25381951)
- geraniol inhibits the reaction [[Coconut Oil co-treated with Cholesterol, Dietary co-treated with Cholic Acid] results in increased negative regulation of nitric oxide biosynthetic process], in Plasma (PMID 25381951)
- [Coconut Oil co-treated with Cholesterol, Dietary co-treated with Cholic Acid] results in increased negative regulation of superoxide dismutase activity, in Liver (PMID 25381951)
- [Coconut Oil co-treated with Cholesterol, Dietary co-treated with Cholic Acid] results in increased negative regulation of superoxide dismutase activity, in Heart (PMID 25381951)
- [Coconut Oil co-treated with Cholesterol, Dietary co-treated with Cholic Acid] results in increased negative regulation of superoxide dismutase activity, in Aorta (PMID 25381951)
- geraniol inhibits the reaction [[Coconut Oil co-treated with Cholesterol, Dietary co-treated with Cholic Acid] results in increased negative regulation of superoxide dismutase activity], in Liver (PMID 25381951)
- geraniol inhibits the reaction [[Coconut Oil co-treated with Cholesterol, Dietary co-treated with Cholic Acid] results in increased negative regulation of superoxide dismutase activity], in Heart (PMID 25381951)
- geraniol inhibits the reaction [[Coconut Oil co-treated with Cholesterol, Dietary co-treated with Cholic Acid] results in increased negative regulation of superoxide dismutase activity], in Aorta (PMID 25381951)
- [lard co-treated with Cholesterol, Dietary] results in increased negative regulation of superoxide dismutase activity, in Serum (PMID 23691094)
- nuciferine inhibits the reaction [[lard co-treated with Cholesterol, Dietary] results in increased negative regulation of superoxide dismutase activity], in Serum (PMID 23691094)
- [Coconut Oil co-treated with Cholesterol, Dietary co-treated with Cholic Acid] results in decreased phospholipid homeostasis, in Plasma (PMID 25218494, 26004525)
- [Coconut Oil co-treated with Cholesterol, Dietary co-treated with Cholic Acid] results in decreased phospholipid homeostasis, in Liver (PMID 25218494)
- [Coconut Oil co-treated with Cholesterol, Dietary co-treated with Cholic Acid] results in decreased phospholipid homeostasis, in Heart (PMID 25218494)
- [Coconut Oil co-treated with Cholesterol, Dietary co-treated with Cholic Acid] results in decreased phospholipid homeostasis, in Aorta (PMID 25218494)
- [[Coconut Oil co-treated with Cholesterol, Dietary co-treated with Cholic Acid] results in decreased phospholipid homeostasis] which results in increased abundance of Phospholipids, in Plasma (PMID 25218494, 26004525)
- [[Coconut Oil co-treated with Cholesterol, Dietary co-treated with Cholic Acid] results in decreased phospholipid homeostasis] which results in increased abundance of Phospholipids, in Liver (PMID 25218494)
- [[Coconut Oil co-treated with Cholesterol, Dietary co-treated with Cholic Acid] results in decreased phospholipid homeostasis] which results in increased abundance of Phospholipids, in Heart (PMID 25218494)
- [[Coconut Oil co-treated with Cholesterol, Dietary co-treated with Cholic Acid] results in decreased phospholipid homeostasis] which results in increased abundance of Phospholipids, in Aorta (PMID 25218494)
- geraniol inhibits the reaction [[Coconut Oil co-treated with Cholesterol, Dietary co-treated with Cholic Acid] results in decreased phospholipid homeostasis], in Plasma (PMID 25218494, 26004525)
- geraniol inhibits the reaction [[Coconut Oil co-treated with Cholesterol, Dietary co-treated with Cholic Acid] results in decreased phospholipid homeostasis], in Liver (PMID 25218494)
- geraniol inhibits the reaction [[Coconut Oil co-treated with Cholesterol, Dietary co-treated with Cholic Acid] results in decreased phospholipid homeostasis], in Heart (PMID 25218494)
- geraniol inhibits the reaction [[Coconut Oil co-treated with Cholesterol, Dietary co-treated with Cholic Acid] results in decreased phospholipid homeostasis], in Aorta (PMID 25218494)
- geraniol inhibits the reaction [[[Coconut Oil co-treated with Cholesterol, Dietary co-treated with Cholic Acid] results in decreased phospholipid homeostasis] which results in increased abundance of Phospholipids], in Plasma (PMID 25218494, 26004525)
- geraniol inhibits the reaction [[[Coconut Oil co-treated with Cholesterol, Dietary co-treated with Cholic Acid] results in decreased phospholipid homeostasis] which results in increased abundance of Phospholipids], in Liver (PMID 25218494)
- geraniol inhibits the reaction [[[Coconut Oil co-treated with Cholesterol, Dietary co-treated with Cholic Acid] results in decreased phospholipid homeostasis] which results in increased abundance of Phospholipids], in Heart (PMID 25218494)
- geraniol inhibits the reaction [[[Coconut Oil co-treated with Cholesterol, Dietary co-treated with Cholic Acid] results in decreased phospholipid homeostasis] which results in increased abundance of Phospholipids], in Aorta (PMID 25218494)
- [lard co-treated with Cholesterol, Dietary] results in increased positive regulation of adipose tissue development, in Epididymis, Adipose Tissue, White (PMID 23691094)
- nuciferine inhibits the reaction [[lard co-treated with Cholesterol, Dietary] results in increased positive regulation of adipose tissue development], in Epididymis, Adipose Tissue, White (PMID 23691094)
- [Coconut Oil co-treated with Cholesterol, Dietary co-treated with Cholic Acid] results in increased positive regulation of collagen biosynthetic process, in Liver (PMID 26004525)
- [Coconut Oil co-treated with Cholesterol, Dietary co-treated with Cholic Acid] results in increased positive regulation of collagen biosynthetic process, in Heart (PMID 26004525)
- [Coconut Oil co-treated with Cholesterol, Dietary co-treated with Cholic Acid] results in increased positive regulation of collagen biosynthetic process, in Aorta (PMID 26004525)
- geraniol inhibits the reaction [[Coconut Oil co-treated with Cholesterol, Dietary co-treated with Cholic Acid] results in increased positive regulation of collagen biosynthetic process], in Liver (PMID 26004525)
- geraniol inhibits the reaction [[Coconut Oil co-treated with Cholesterol, Dietary co-treated with Cholic Acid] results in increased positive regulation of collagen biosynthetic process], in Heart (PMID 26004525)
- geraniol inhibits the reaction [[Coconut Oil co-treated with Cholesterol, Dietary co-treated with Cholic Acid] results in increased positive regulation of collagen biosynthetic process], in Aorta (PMID 26004525)
- [Coconut Oil co-treated with Cholesterol, Dietary co-treated with Cholic Acid] results in increased positive regulation of eating behavior, in Liver (PMID 25218494)
- [Coconut Oil co-treated with Cholesterol, Dietary co-treated with Cholic Acid] results in increased positive regulation of I-kappaB kinase/NF-kappaB signaling, in Liver (PMID 26004525)
- [Coconut Oil co-treated with Cholesterol, Dietary co-treated with Cholic Acid] results in increased positive regulation of I-kappaB kinase/NF-kappaB signaling, in Heart (PMID 26004525)
- [Coconut Oil co-treated with Cholesterol, Dietary co-treated with Cholic Acid] results in increased positive regulation of I-kappaB kinase/NF-kappaB signaling, in Aorta (PMID 26004525)
- geraniol inhibits the reaction [[Coconut Oil co-treated with Cholesterol, Dietary co-treated with Cholic Acid] results in increased positive regulation of I-kappaB kinase/NF-kappaB signaling], in Liver (PMID 26004525)
- geraniol inhibits the reaction [[Coconut Oil co-treated with Cholesterol, Dietary co-treated with Cholic Acid] results in increased positive regulation of I-kappaB kinase/NF-kappaB signaling], in Heart (PMID 26004525)
- geraniol inhibits the reaction [[Coconut Oil co-treated with Cholesterol, Dietary co-treated with Cholic Acid] results in increased positive regulation of I-kappaB kinase/NF-kappaB signaling], in Aorta (PMID 26004525)
- [[lard co-treated with Cholesterol, Dietary] results in increased positive regulation of insulin secretion] which results in increased secretion of INS protein, in Serum (PMID 23691094)
- nuciferine inhibits the reaction [[[lard co-treated with Cholesterol, Dietary] results in increased positive regulation of insulin secretion] which results in increased secretion of INS protein], in Serum (PMID 23691094)
- [Coconut Oil co-treated with Cholesterol, Dietary co-treated with Cholic Acid] results in increased positive regulation of lipoprotein metabolic process, in Plasma (PMID 25218494)
- [[Coconut Oil co-treated with Cholesterol, Dietary co-treated with Cholic Acid] results in increased positive regulation of lipoprotein metabolic process] which results in decreased abundance of Cholesterol, HDL, in Plasma (PMID 25218494)
- [[Coconut Oil co-treated with Cholesterol, Dietary co-treated with Cholic Acid] results in increased positive regulation of lipoprotein metabolic process] which results in increased abundance of Cholesterol, LDL, in Plasma (PMID 25218494)
- [[Coconut Oil co-treated with Cholesterol, Dietary co-treated with Cholic Acid] results in increased positive regulation of lipoprotein metabolic process] which results in increased abundance of Cholesterol, VLDL, in Plasma (PMID 25218494)
- geraniol inhibits the reaction [[Coconut Oil co-treated with Cholesterol, Dietary co-treated with Cholic Acid] results in increased positive regulation of lipoprotein metabolic process], in Plasma (PMID 25218494)
- geraniol inhibits the reaction [[[Coconut Oil co-treated with Cholesterol, Dietary co-treated with Cholic Acid] results in increased positive regulation of lipoprotein metabolic process] which results in decreased abundance of Cholesterol, HDL], in Plasma (PMID 25218494)
- geraniol inhibits the reaction [[[Coconut Oil co-treated with Cholesterol, Dietary co-treated with Cholic Acid] results in increased positive regulation of lipoprotein metabolic process] which results in increased abundance of Cholesterol, LDL], in Plasma (PMID 25218494)
- geraniol inhibits the reaction [[[Coconut Oil co-treated with Cholesterol, Dietary co-treated with Cholic Acid] results in increased positive regulation of lipoprotein metabolic process] which results in increased abundance of Cholesterol, VLDL], in Plasma (PMID 25218494)
- [Coconut Oil co-treated with Cholesterol, Dietary co-treated with Cholic Acid] results in increased positive regulation of mast cell chemotaxis, in Aorta (PMID 26004525)
- geraniol inhibits the reaction [[Coconut Oil co-treated with Cholesterol, Dietary co-treated with Cholic Acid] results in increased positive regulation of mast cell chemotaxis], in Aorta (PMID 26004525)
- [Coconut Oil co-treated with Cholesterol, Dietary co-treated with Cholic Acid] results in increased positive regulation of organ growth, in Liver (PMID 25218494)
- [Coconut Oil co-treated with Cholesterol, Dietary co-treated with Cholic Acid] results in increased positive regulation of organ growth, in Heart (PMID 25218494)
- [Coconut Oil co-treated with Cholesterol, Dietary co-treated with Cholic Acid] results in increased positive regulation of organ growth, in Aorta (PMID 25218494)
- geraniol inhibits the reaction [[Coconut Oil co-treated with Cholesterol, Dietary co-treated with Cholic Acid] results in increased positive regulation of organ growth], in Liver (PMID 25218494)
- geraniol inhibits the reaction [[Coconut Oil co-treated with Cholesterol, Dietary co-treated with Cholic Acid] results in increased positive regulation of organ growth], in Heart (PMID 25218494)
- geraniol inhibits the reaction [[Coconut Oil co-treated with Cholesterol, Dietary co-treated with Cholic Acid] results in increased positive regulation of organ growth], in Aorta (PMID 25218494)
- [Pectins metabolite co-treated with Cholesterol, Dietary] affects regulation of bile acid metabolic process (PMID 26070415)
- [[Pectins metabolite co-treated with Cholesterol, Dietary] affects regulation of bile acid metabolic process] which results in increased abundance of Bile Acids and Salts, in Feces (PMID 26070415)
- Cholesterol, Dietary affects regulation of cholesterol metabolic process (PMID 26070415)
- [Cholesterol, Dietary affects regulation of cholesterol metabolic process] which results in increased abundance of Cholesterol, in Feces (PMID 26070415)
- Cholesterol, Dietary affects regulation of triglyceride metabolic process (PMID 26070415)
- [Cholesterol, Dietary affects regulation of triglyceride metabolic process] which results in increased abundance of Triglycerides, in Feces (PMID 26070415)
- Pectins promotes the reaction [[Cholesterol, Dietary affects regulation of triglyceride metabolic process] which results in increased abundance of Triglycerides] (PMID 26070415)
- [Coconut Oil co-treated with Cholesterol, Dietary co-treated with Cholic Acid] results in decreased triglyceride homeostasis, in Plasma (PMID 25218494, 25381951, 26004525)
- [Coconut Oil co-treated with Cholesterol, Dietary co-treated with Cholic Acid] results in decreased triglyceride homeostasis, in Liver (PMID 25218494)
- [Coconut Oil co-treated with Cholesterol, Dietary co-treated with Cholic Acid] results in decreased triglyceride homeostasis, in Heart (PMID 25218494)
- [Coconut Oil co-treated with Cholesterol, Dietary co-treated with Cholic Acid] results in decreased triglyceride homeostasis, in Aorta (PMID 25218494)
- [[Coconut Oil co-treated with Cholesterol, Dietary co-treated with Cholic Acid] results in decreased triglyceride homeostasis] which results in increased abundance of Triglycerides, in Plasma (PMID 25218494, 25381951, 26004525)
- [[Coconut Oil co-treated with Cholesterol, Dietary co-treated with Cholic Acid] results in decreased triglyceride homeostasis] which results in increased abundance of Triglycerides, in Liver (PMID 25218494)
- [[Coconut Oil co-treated with Cholesterol, Dietary co-treated with Cholic Acid] results in decreased triglyceride homeostasis] which results in increased abundance of Triglycerides, in Heart (PMID 25218494)
- [[Coconut Oil co-treated with Cholesterol, Dietary co-treated with Cholic Acid] results in decreased triglyceride homeostasis] which results in increased abundance of Triglycerides, in Aorta (PMID 25218494)
- geraniol inhibits the reaction [[Coconut Oil co-treated with Cholesterol, Dietary co-treated with Cholic Acid] results in decreased triglyceride homeostasis], in Plasma (PMID 25218494, 25381951, 26004525)
- geraniol inhibits the reaction [[Coconut Oil co-treated with Cholesterol, Dietary co-treated with Cholic Acid] results in decreased triglyceride homeostasis], in Liver (PMID 25218494)
- geraniol inhibits the reaction [[Coconut Oil co-treated with Cholesterol, Dietary co-treated with Cholic Acid] results in decreased triglyceride homeostasis], in Heart (PMID 25218494)
- geraniol inhibits the reaction [[Coconut Oil co-treated with Cholesterol, Dietary co-treated with Cholic Acid] results in decreased triglyceride homeostasis], in Aorta (PMID 25218494)
- geraniol inhibits the reaction [[[Coconut Oil co-treated with Cholesterol, Dietary co-treated with Cholic Acid] results in decreased triglyceride homeostasis] which results in increased abundance of Triglycerides], in Plasma (PMID 25218494, 25381951, 26004525)
- geraniol inhibits the reaction [[[Coconut Oil co-treated with Cholesterol, Dietary co-treated with Cholic Acid] results in decreased triglyceride homeostasis] which results in increased abundance of Triglycerides], in Liver (PMID 25218494)
- geraniol inhibits the reaction [[[Coconut Oil co-treated with Cholesterol, Dietary co-treated with Cholic Acid] results in decreased triglyceride homeostasis] which results in increased abundance of Triglycerides], in Heart (PMID 25218494)
- geraniol inhibits the reaction [[[Coconut Oil co-treated with Cholesterol, Dietary co-treated with Cholic Acid] results in decreased triglyceride homeostasis] which results in increased abundance of Triglycerides], in Aorta (PMID 25218494)
- [Cholesterol, Dietary co-treated with Dietary Fats] affects triglyceride metabolic process, in Plasma (PMID 20974698)
- [Cholesterol, Dietary co-treated with Dietary Fats] affects triglyceride metabolic process, in Liver (PMID 20974698)
- [[Cholesterol, Dietary co-treated with Dietary Fats] affects triglyceride metabolic process] which results in increased abundance of Triglycerides, in Plasma (PMID 20974698)
- [[Cholesterol, Dietary co-treated with Dietary Fats] affects triglyceride metabolic process] which results in increased abundance of Triglycerides, in Liver (PMID 20974698)
- diethyl 2-((3-dimethylcarbamoyl-4-((4'-trifluoromethylbiphenyl-2-carbonyl)amino)phenyl)acetyloxymethyl)-2-phenylmalonate inhibits the reaction [[[Cholesterol, Dietary co-treated with Dietary Fats] affects triglyceride metabolic process] which results in increased abundance of Triglycerides], in Liver (PMID 20974698)
- [[lard co-treated with Cholesterol, Dietary] affects triglyceride metabolic process] which results in increased secretion of Triglycerides, in Serum (PMID 23691094)
- nuciferine inhibits the reaction [[[lard co-treated with Cholesterol, Dietary] affects triglyceride metabolic process] which results in increased secretion of Triglycerides], in Serum (PMID 23691094)
